Reaction catalysed:
- (3S,4R)-3,4-dihydroxycyclohexa-1,5-diene-1,4-dicarboxylate + NAD(+) = 3,4-dihydroxybenzoate + CO2 + NADH
Rhea reactions: (3S,4R)-3,4-dihydroxycyclohexa-1,5-diene-1,4-dicarboxylate + NAD(+) = 3,4-dihydroxybenzoate + CO2 + NADH (RHEA:10744)

Swiss-Prot proteins (2 in 2 organisms):
- Comamonas sp: tphBI (Q3C1E1)
- Comamonas testosteroni (Pseudomonas testosteroni): tphB (Q5D0X4)

This is EC 1.3.1.53, (3S,4R)-3,4-dihydroxycyclohexa-1,5-diene-1,4-dicarboxylate dehydrogenase.
Other names: (1R,2S)-dihydroxy-3,5-cyclohexadiene-1,4-dicarboxylate dehydrogenase; DCD dehydrogenase; dihydroxy-3,5-cyclohexadiene-1,4-dicarboxylate dehydrogenase
Class: Oxidoreductases (EC 1.-.-.-) > Acting on the CH-CH group of donors (EC 1.3.-.-) > With NAD(+) or NADP(+) as acceptor (EC 1.3.1.-)
Comments:
- Involved in the terephthalate degradation pathway in bacteria.
